A KEGG ortholog group

Functional classification
- KEGG Orthology (KO) > Not Included in Pathway or Brite > Unclassified: metabolism > Energy metabolism

This ortholog is energy-converting hydrogenase A subunit G.
KEGG ortholog K14098
Symbol: ehaG

Cross-references
- COG: COG4036

References
- Thauer RK et al. Methanogenic archaea: ecologically relevant differences in energy conservation. Nat Rev Microbiol 6:579-91 (2008) doi:10.1038/nrmicro1931
- Tersteegen A and Hedderich R. Methanobacterium thermoautotrophicum encodes two multisubunit membrane-bound [NiFe] hydrogenases. Transcription of the operons and sequence analysis of the deduced proteins. Eur J Biochem 264:930-43 (1999) doi:10.1046/j.1432-1327.1999.00692.x
- Anderson I et al. Genomic characterization of methanomicrobiales reveals three classes of methanogens. PLoS One 4:e5797 (2009) doi:10.1371/journal.pone.0005797
